Drug: Guanidine hydrochloride
KEGG drug D11626
Also called: Guanidine hydrochloride (TN)

[Properties]
Formula: CH5N3. HCl
Exact mass: 95.0250
Mol weight: 95.53

[Efficacy]
Protein denaturant

[Classification]
USP drug classification > Antimyasthenic Agents > Guanidine

[Cross-references]
CAS: 50-01-1
PubChem: 405226493
